IMP biosynthesis via de novo pathway in Campylobacter curvus (strain 525.92)

Class: Purine metabolism

Sub-pathway: 5-amino-1-(5-phospho-D-ribosyl)imidazole from N(2)-formyl-N(1)-(5-phospho-D-ribosyl)glycinamide
Step 1 of 2: Phosphoribosylformylglycinamidine synthase subunit PurL, gene purL (Ccur92_11270), UniProt A7GYY9, EC 6.3.5.3
  N(2)-formyl-N(1)-(5-phospho-beta-D-ribosyl)glycinamide + L-glutamine + ATP + H2O = 2-formamido-N(1)-(5-O-phospho-beta-D-ribosyl)acetamidine + L-glutamate + ADP + phosphate + H(+) [RHEA:17129]
  Location: Cytoplasm
  Function: Part of the phosphoribosylformylglycinamidine synthase complex involved in the purines biosynthetic pathway. Catalyzes the ATP-dependent conversion of formylglycinamide ribonucleotide (FGAR) and glutamine to yield formylglycinamidine ribonucleotide (FGAM) and glutamate. The FGAM synthase complex is composed of three subunits. PurQ produces an ammonia molecule by converting glutamine to glutamate. PurL transfers the ammonia molecule to FGAR to form FGAM in an ATP-dependent manner. PurS interacts with PurQ and PurL and is thought to assist in the transfer of the ammonia molecule from PurQ to PurL.
  Evidence for the pathway: by sequence model

Sub-pathway: 5-amino-1-(5-phospho-D-ribosyl)imidazole-4-carboxamide from 5-amino-1-(5-phospho-D-ribosyl)imidazole-4-carboxylate
Step 1 of 2: Phosphoribosylaminoimidazole-succinocarboxamide synthase, gene purC (Ccur92_09950), UniProt A7GYK7, EC 6.3.2.6
  5-amino-1-(5-phospho-D-ribosyl)imidazole-4-carboxylate + L-aspartate + ATP = (2S)-2-[5-amino-1-(5-phospho-beta-D-ribosyl)imidazole-4-carboxamido]succinate + ADP + phosphate + 2 H(+) [RHEA:22628]
  Evidence for the pathway: by sequence model

Sub-pathway: 5-formamido-1-(5-phospho-D-ribosyl)imidazole-4-carboxamide from 5-amino-1-(5-phospho-D-ribosyl)imidazole-4-carboxamide (10-formyl THF route)
Step 1 of 1: Bifunctional purine biosynthesis protein PurH, gene purH (Ccur92_11240), UniProt A7GYY6, EC 2.1.2.3, 3.5.4.10
  (6R)-10-formyltetrahydrofolate + 5-amino-1-(5-phospho-beta-D-ribosyl)imidazole-4-carboxamide = 5-formamido-1-(5-phospho-D-ribosyl)imidazole-4-carboxamide + (6S)-5,6,7,8-tetrahydrofolate [RHEA:22192]
  IMP + H2O = 5-formamido-1-(5-phospho-D-ribosyl)imidazole-4-carboxamide [RHEA:18445]
  Evidence for the pathway: by sequence model

Sub-pathway: IMP from 5-formamido-1-(5-phospho-D-ribosyl)imidazole-4-carboxamide
Step 1 of 1: Bifunctional purine biosynthesis protein PurH, gene purH (Ccur92_11240), UniProt A7GYY6, EC 2.1.2.3, 3.5.4.10
  (6R)-10-formyltetrahydrofolate + 5-amino-1-(5-phospho-beta-D-ribosyl)imidazole-4-carboxamide = 5-formamido-1-(5-phospho-D-ribosyl)imidazole-4-carboxamide + (6S)-5,6,7,8-tetrahydrofolate [RHEA:22192]
  IMP + H2O = 5-formamido-1-(5-phospho-D-ribosyl)imidazole-4-carboxamide [RHEA:18445]
  Evidence for the pathway: by sequence model
